EID2 (Homo sapiens): relations recorded in Comparative Toxicogenomics Database
Pathway Commons computed the links between genes from records about chemicals. Many just mean that two genes share a chemical or a treatment in the cited papers.

EID2 has its expression controlled by INS [PMID 28628672].
EID2 is affected by 3-isobutyl-1-methyl-7H-xanthine [PMID 28628672]; N(alpha)-methyl-L-tryptophan [PMID 31054353]; all-trans-retinoic acid [PMID 33167477]; aristolochic acid A [PMID 33212167]; atrazine [PMID 22378314]; avobenzone [PMID 31016361]; benzo[a]pyrene [PMID 27901495]; bisphenol F [PMID 28628672]; cadmium atom [PMID 24376830]; cannabidiol [PMID 33244087]; cisplatin [PMID 19561079, 27392435]; copper(II) sulfate [PMID 19549813]; cyclosporin A [PMID 20106945, 25562108, 27989131]; deoxynivalenol [PMID 31863870]; dexamethasone [PMID 28628672]; disodium selenite [PMID 18175754]; doxorubicin [PMID 29803840]; indometacin [PMID 28628672]; phenobarbital [PMID 19159669]; resorcinol [PMID 22623647]; urethane [PMID 28818685]; valproic acid [PMID 29154799].